Binding of substrate, endocytic receptor
Key event 1486, AOP-Wiki

Level of organisation: Molecular
Downstream events: Disturbance, Lysosomal function

Part of:
- Receptor mediated endocytosis and lysosomal overload leading to kidney toxicity (AOP 257, as molecular initiating event)